MNXR100282: 5-Formyltetrahydrofolate

Reaction: (6S)-5-formyl-5,6,7,8-tetrahydrofolate + L-glutamate = (6S)-5,6,7,8-tetrahydrofolate + N-formyl-L-glutamate + H(+)
Mass and charge balanced.
Compounds:
- (6S)-5-formyl-5,6,7,8-tetrahydrofolate (MNXM1091982; chebi:57457), C20H21N7O7, charge -2, SMILES NC1=NC2=C(C(=O)N1)N(C=O)[C@@H](CNC1=CC=C(C(=O)N[C@@H](CCC(=O)[O-])C(=O)[O-])C=C1)CN2
- L-glutamate (MNXM741173; chebi:29985), C5H8NO4, charge -1, SMILES [NH3+][C@@H](CCC(=O)[O-])C(=O)[O-]
- (6S)-5,6,7,8-tetrahydrofolate (MNXM1103936; chebi:57453), C19H21N7O6, charge -2, SMILES NC1=NC2=C(N[C@@H](CNC3=CC=C(C(=O)N[C@@H](CCC(=O)[O-])C(=O)[O-])C=C3)CN2)C(=O)N1
- N-formyl-L-glutamate (MNXM1287; chebi:17684), C6H7NO5, charge -2, SMILES O=CN[C@@H](CCC(=O)[O-])C(=O)[O-]
- H(+) (MNXM1; mnx:PROTON), H, charge 1, SMILES [H+]
EC numbers: 2.1.2.5 (glutamate formimidoyltransferase)

The same reaction in each source database:
- BiGG GLUFT (5-Formyltetrahydrofolate): 5,6,7,8-Tetrahydrofolate + N-Formyl-L-glutamate = 5-Formyltetrahydrofolate + L-Glutamate + H+
- KEGG R03189 (5-formyltetrahydrofolate:L-glutamate N-formiminotransferase): Folinic acid + L-Glutamate <=> Tetrahydrofolate + N-Formyl-L-glutamate
- Rhea 23240: (6S)-5-formyl-5,6,7,8-tetrahydrofolate + L-glutamate = N-formyl-L-glutamate + (6S)-5,6,7,8-tetrahydrofolate + H(+)
- ModelSEED rxn02283 (5-Formyltetrahydrofolate:L-glutamate N-formiminotransferase; R03189): L-Glutamate + 5-Formyltetrahydrofolate = H+ + Tetrahydrofolate + N-Formyl-L-glutamate
- VMH 5MTHFGLUNFT: L-glutamate + 5-formyltetrahydrofolate(2-) => h + 5,6,7,8-Tetrahydrofolate + N-Formyl-L-glutamate
